Pathway figure: Role of the stimulator of interferon genes (STING) signaling pathway in antitumor immunity
Paper: Overcoming Resistance to Combination Radiation-Immunotherapy: A Focus on Contributing Pathways Within the Tumor Microenvironment. Laurel B. Darragh, et al. Front Immunol. 2018;9:3154. PMC6366147, F2

Caption: Role of the stimulator of interferon genes (STING) signaling pathway in antitumor immunity. By inducing Type I IFN release from antigen presenting cells (APCs), radiation therapy (RT) can enhance antigen uptake by specialized dendritic cells (DCs) known as Batf3 DCs. This stimulates maturation of DCs and the cross-presentation of tumor associated antigens (TAA) to CD8+ T cells, which exhibit antitumor immunity after proliferation and infiltration into tumor microenvironment. DNA from tumor cells is recognized by cytosolic DNA sensor cGAS to produce cGAMP for STING activation and cytokine production, which stimulate the maturation of DCs and stimulate the cross-presentation of TAA to CD8+ T cells, which exhibit antitumor immunity after proliferation and infiltration into the tumor microenvironment.
